A compound

## Properties
- Formula: C21H31F3O
- Exact mass: 356.2327
- Mol weight: 356.46

This compound is Arachidonyltrifluoromethane.
KEGG compound C01397
Also called: AACOCF3

## Cross-references
- CAS: 149301-79-1
- PubChem: 4587
- ChEBI: 2341
- J-GLOBAL: J746.027I
